Pyurf (MGI:MGI:1913709)
Organism: Mus musculus
Type: Gene Ontology causal activity model

Annotated activities:
- Pyurf acts causally upstream of or within GPI anchor biosynthetic process [PMID 16162815]
Other statements:
- Pyurf (located in endoplasmic reticulum membrane) [PMID 16162815]
- Pyurf (located in mitochondrion) [PMID 18614015]
- Pyurf (located in plasma membrane) [PMID 16162815]
- Pyurf (part of glycosylphosphatidylinositol-N-acetylglucosaminyltransferase (GPI-GnT) complex) [PMID 16162815]